A lipid-related gene of Homo sapiens (LIPID MAPS Proteome Database).

EC Number: 1.1.1.1
Summary: This gene encodes class I alcohol dehydrogenase, gamma subunit, which is a member of the alcohol dehydrogenase family. Members of this enzyme family metabolize a wide variety of substrates, including ethanol, retinol, other aliphatic alcohols, hydroxysteroids, and lipid peroxidation products. Class I alcohol dehydrogenase, consisting of several homo- and heterodimers of alpha, beta, and gamma subunits, exhibits high activity for ethanol oxidation and plays a major role in ethanol catabolism. Three genes encoding alpha, beta and gamma subunits are tandemly organized in a genomic segment as a gene cluster. [provided by RefSeq, Jul 2008]
Catalytic Activity: An alcohol + NAD(+) = an aldehyde or ketone + NADH.
Cofactor: Name=Zn(2+); Xref=ChEBI
Similarity: Belongs to the zinc-containing alcohol dehydrogenase family.
Subcellular Location: Cytoplasm.
Subunit: Dimer of identical or non-identical chains of three types; alpha, beta and gamma. {ECO
KEGG pathways: Chemical carcinogenesis; Drug metabolism - cytochrome P450; Glycolysis / Gluconeogenesis
Reactome pathways: Ethanol oxidation
GO function: alcohol dehydrogenase (NAD) activity (IDA); zinc ion binding (IEA)
GO process: ethanol oxidation (IDA); small molecule metabolic process (TAS); xenobiotic metabolic process (TAS)
GO component: cytosol (TAS)
Domains: Alcohol dehydrogenase GroES-like; Alcohol dehydrogenase superfamily, zinc-type; Alcohol dehydrogenase, C-terminal; Alcohol dehydrogenase, zinc-type, conserved site; GroES (chaperonin 10)-like; NAD(P)-binding domain

Name of this entry: ADH1C, alcohol dehydrogenase 1C (class I), gamma polypeptide (Homo sapiens).